Caption: Representative mechanisms underlying telomere length maintenance via TERT promoter mutation in glioblastoma cells and targeted therapies against various sites in the pathway
Paper: Evolution of Molecular Biomarkers and Precision Molecular Therapeutic Strategies in Glioblastoma. Maria A. Jacome, et al. Cancers (Basel). 2024 Nov;16(21). PMC11544870, F3
Pathway figure: Evolution of Molecular Biomarkers and Precision Molecular Therapeutic Strategies in Glioblastoma
